NDUFA6: pathway-derived functional interactions
Reactome functional interaction network. Organism: Homo sapiens.

- NDUFA6 is acted on by [activation] COQ10A, COQ10B, DMAC1, DMAC2, LYRM2, NDUFAF8, PYURF.
- NDUFA6 is functionally linked, without direction, to [same complex, shared input] ACAD9, COA1, ECSIT, MT-ND1, MT-ND2, MT-ND3, MT-ND4, MT-ND5, MT-ND6, NDUFA12, NDUFA9, NDUFAF1, NDUFAF2, NDUFAF3, NDUFAF4, NDUFAF5, NDUFAF6, NDUFAF7, NDUFB6, NDUFS1, NDUFS2, NDUFS3, NDUFS4, NDUFS5, NDUFS6, NDUFS7, NDUFS8, NDUFV1, NDUFV2, NDUFV3, TIMMDC1, TMEM126B, TMEM186.
- NDUFA6 is functionally linked, without direction, to [same complex] NDUFA1, NDUFA10, NDUFA11, NDUFA13, NDUFA2, NDUFA3, NDUFA5, NDUFA7, NDUFA8, NDUFAB1, NDUFB1, NDUFB10, NDUFB11, NDUFB2, NDUFB3, NDUFB4, NDUFB5, NDUFB7, NDUFB8, NDUFB9, NDUFC1, NDUFC2.